Reaction: S-adenosyl-L-homocysteine + ubiquinone-6 = S-adenosyl-L-methionine + 3-demethylubiquinone-6
Mass and charge balanced.
Compounds:
- S-adenosyl-L-homocysteine (MNXM1102167; chebi:57856), C14H20N6O5S, charge 0, SMILES NC1=NC=NC2=C1N=CN2[C@@H]1O[C@H](CSCC[C@H]([NH3+])C(=O)[O-])[C@@H](O)[C@H]1O
- ubiquinone-6 (MNXM1371361; chebi:52971), C39H58O4, charge 0, SMILES COC1=C(OC)C(=O)C(C/C=C(\C)CC/C=C(\C)CC/C=C(\C)CC/C=C(\C)CC/C=C(\C)CCC=C(C)C)=C(C)C1=O
- S-adenosyl-L-methionine (MNXM1363767; chebi:59789), C15H23N6O5S, charge 1, SMILES C[S+](CC[C@H]([NH3+])C(=O)[O-])C[C@H]1O[C@@H](N2C=NC3=C2N=CN=C3N)[C@H](O)[C@@H]1O
- 3-demethylubiquinone-6 (MNXM1371923; chebi:231821), C38H55O4, charge -1, SMILES COC1=C([O-])C(=O)C(C)=C(C/C=C(\C)CC/C=C(\C)CC/C=C(\C)CC/C=C(\C)CC/C=C(\C)CCC=C(C)C)C1=O

The same reaction in each source database:
- ModelSEED: S-Adenosyl-L-methionine + 2-Hexaprenyl-3-methyl-5-hydroxy-6-methoxy-1,4-benzoquinone = S-Adenosyl-homocysteine + Ubiquinone-6

Names: S-adenosyl-L-methionine:2-hexaprenyl-3-methyl-5-hydroxy-6-methoxy-1,4-benzoquinone 3-O-methyltransferase; 2-hexaprenyl-3-methyl-5-hydroxy-6-methoxy-1,4-benzoquinone methyltransferase; R02175; 2-hexaprenyl-3-methyl-5-hydroxy-6-methoxy-1,4-benzoquinone methyltransferase, mitochondrial; 2HMHMBQMTm; polyprenyldihydroxybenzoate methyltransferase
EC numbers: 2.1.1.114 (polyprenyldihydroxybenzoate methyltransferase)
Source identifiers: ModelSEED rxn13186, ModelSEED rxn30325
MetaNetX MNXR107349
